Class: ion channel

Ligands:
CRAC channel inhibitor 1 [PMID: 26256403] (channel blocker, selective; human; PMID 26256403)
CRAC channel inhibitor 5b [PMID: 26256403] (channel blocker, selective; human; PMID 26256403)
GSK-7975A (channel blocker; pIC50 6.4; human)
JPIII (channel blocker, selective; human; PMID 31906693)
compound 36 [PMID: 34843241] (channel blocker, inhibition; human; PMID 34843241)
compound 4k [PMID: 39232360] (channel blocker, selective; human; PMID 39232360)
zegocractin (channel blocker, selective; pIC50 6.9; human; PMID 33939666)

Target: Orai1
Family: Orai channels
Genes: human ORAI1; mouse Orai1; rat Orai1